Methiocarb
Homo sapiens, Comparative Toxicogenomics Database, MeSH D008714

Methiocarb results in increased activity of protein:
- ESR1, ESR2 (PMID 15064155)

Methiocarb results in increased expression of mRNA:
- ESR2 (PMID 15130599)

Interactions in context:
- ALB protein results in increased hydrolysis of Methiocarb (PMID 27665777)
- bis(4-nitrophenyl)phosphate inhibits the reaction [ALB protein results in increased hydrolysis of Methiocarb] (PMID 27665777)
- Dihydrotestosterone inhibits the reaction [Methiocarb results in increased activity of AR protein] (PMID 15064155)
- Methiocarb inhibits the reaction [Dihydrotestosterone results in increased expression of AR mRNA] (PMID 21310686)
- Methiocarb inhibits the reaction [Metribolone results in increased activity of AR protein] (PMID 18324785)
- CYP2B6 protein results in increased metabolism of Methiocarb (PMID 27665777)
- [CYP2B6 protein results in increased metabolism of Methiocarb] which results in increased abundance of methiocarb sulfoxide (PMID 27665777)
- CYP2C19 protein results in increased metabolism of Methiocarb (PMID 27665777)
- [CYP2C19 protein results in increased metabolism of Methiocarb] which results in increased abundance of methiocarb sulfoxide (PMID 27665777)
- CYP2D6 protein results in increased metabolism of Methiocarb (PMID 27665777)
- [CYP2D6 protein results in increased metabolism of Methiocarb] which results in increased abundance of methiocarb sulfoxide (PMID 27665777)
- FMO1 protein results in increased metabolism of Methiocarb (PMID 27665777)
- [FMO1 protein results in increased metabolism of Methiocarb] which results in increased abundance of methiocarb sulfoxide (PMID 27665777)
